One subsystem of OptFlux repository model iAbaylyiV4, a genome-scale metabolic model of Acinetobacter baylyi ADP1: 1 reaction and 2 genes.
The model file names no subsystems; reactions are grouped by the subsystem or pathway that their identifiers have in BiGG, VMH, KEGG or MetaCyc, so a group may be only a fragment of its pathway.

reaction | equation | compartment | EC | gene rule | PMID
glutaminase | l-glutamine + h2o -> nh4+ + l-glutamate | cytosol | - | ACIAD_RS04800 or ACIAD_RS09580 | -

Subsystem: L-citrulline biosynthesis